L-arginine biosynthesis in Burkholderia mallei (strain NCTC 10247)

Class: Amino-acid biosynthesis

Sub-pathway: L-arginine from L-ornithine and carbamoyl phosphate
Step 2 of 3: Argininosuccinate synthase, gene argG (BMA10247_2224), UniProt A3MNB7, EC 6.3.4.5
  L-citrulline + L-aspartate + ATP = 2-(N(omega)-L-arginino)succinate + AMP + diphosphate + H(+) [RHEA:10932]
  Location: Cytoplasm
  Evidence for the pathway: by sequence model
Step 3 of 3: Argininosuccinate lyase, gene argH (BMA10247_1608), UniProt A3MLL6, EC 4.3.2.1
  2-(N(omega)-L-arginino)succinate = fumarate + L-arginine [RHEA:24020]
  Location: Cytoplasm
  Evidence for the pathway: by sequence model

Sub-pathway: N(2)-acetyl-L-ornithine from L-glutamate
Step 2 of 4: Acetylglutamate kinase, gene argB (BMA10247_3438), UniProt A3MRR8, EC 2.7.2.8
  N-acetyl-L-glutamate + ATP = N-acetyl-L-glutamyl 5-phosphate + ADP [RHEA:14629]
  Location: Cytoplasm
  Evidence for the pathway: by sequence model
